ACSL3 (Homo sapiens): relations recorded in Recon X
Pathway Commons derived these pairs by rule from the database's reactions. Any PMIDs belong to those reactions, and may not test the pair.

ACSL3 catalyses a step that follows the step catalysed by AACS [PMID 1531127, 10843999, 12623130, 15292367]; AANAT [PMID 1531127, 8661026, 10548543, 10722724, 11889465, 12525535 and 6 more]; ACAA1 [PMID 7649996, 7775433, 7923814, 8584017, 9568246, 9784915 and 11 more]; ACAA2 [PMID 7649996, 7775433, 7923814, 8584017, 9469587, 9568246 and 11 more]; ACADL [PMID 1047780, 8973539, 9784915, 10407780, 10479480, 10675551 and 3 more]; ACADM [PMID 1047780, 8973539, 9784915, 10479480, 11135616]; ACADSB [PMID 1047780, 8973539, 9784915, 10479480, 11135616]; ACAT1 [PMID 676035, 8584017, 9784915, 10479480, 10675551, 11707336 and 1 more]; ACAT2 [PMID 1531127, 7911016, 8584017, 9380443, 9784915, 10479480 and 14 more]; ACOT12 [PMID 238571, 1531127, 2901103, 6109001, 10548543, 10843999 and 23 more]; ACOT2 [PMID 9153233, 9784915, 10092594, 10479480, 10578051, 10675551 and 10 more]; ACOT4 [PMID 9153233, 9784915, 10092594, 10479480, 10578051, 10675551 and 12 more]; ACOT6 [PMID 1531127, 9153233, 10092594, 10578051, 10817395, 10944470 and 6 more]; ACOT7 [PMID 9153233, 9784915, 10092594, 10479480, 10548543, 10578051 and 27 more]; ACOT8 [PMID 1121274, 3746130, 6378901, 9153233, 9784915, 10092594 and 16 more]; ACOX1 [PMID 1047780, 8973539, 9784915, 10407780, 10479480, 10675551 and 3 more]; ACOX3 [PMID 1047780, 8973539, 9784915, 10407780, 10479480, 10675551 and 3 more]; ACP2 [PMID 1531127, 3741411, 6884990, 10884298, 12239217, 12543708 and 2 more]; ACP3 [PMID 1531127, 3741411, 6884990, 10884298, 12239217, 12543708 and 2 more]; ACP5 [PMID 1531127, 3741411, 6884990, 10884298, 12239217, 12543708 and 2 more]; ACP6 [PMID 1531127, 3741411, 6884990, 10884298, 12239217, 12543708 and 2 more]; ACSBG2 [PMID 15292367, 16868315, 17762044]; ACSL1 [PMID 1531127, 9784915, 10479480, 10675551, 11060359, 11356164 and 2 more]; ACSL4 [PMID 1531127, 9784915, 10479480, 10675551, 11060359, 11356164 and 2 more]; ACSL5 [PMID 1531127, 9784915, 10479480, 10675551, 11060359, 11356164 and 3 more].
ACSL3 catalyses a step that follows the step catalysed by ACSM1 [PMID 3297476, 9784915, 10479480, 10675551, 11470804, 11707336]; ACSS1 [PMID 4326157, 9784915, 10479480, 10675551, 11150295, 11707336]; ACSS2 [PMID 10843999, 12623130, 15292367]; ADH1A [PMID 9784915, 10479480, 10675551, 11707336]; ADH1B [PMID 9784915, 10479480, 10675551, 11707336]; ADH1C [PMID 9784915, 10479480, 10675551, 11707336]; ADH4 [PMID 9784915, 10479480, 10675551, 11707336]; ADH5 [PMID 9784915, 10479480, 10675551, 11707336]; ADH6 [PMID 9784915, 10479480, 10675551, 11707336]; ADH7 [PMID 9784915, 10479480, 10675551, 11707336]; ADK [PMID 15292367]; ADSL [PMID 1302001, 2004782, 15292367]; AGPAT1 [PMID 838734, 1531127, 9212163, 9461603, 10548543, 11889465 and 15 more]; AGPAT2 [PMID 1531127, 9212163, 9461603, 10548543, 11889465, 12525535 and 14 more]; AGPAT4 [PMID 1531127, 9212163, 9461603, 10548543, 11889465, 12525535 and 14 more]; AGPAT5 [PMID 1531127, 9212163, 9461603, 10548543, 11889465, 12525535 and 15 more]; AK1 [PMID 15292367]; AK2 [PMID 195572, 8843353, 9434148, 9784915, 10479480, 10675551 and 2 more]; AK3 [PMID 9784915, 10479480, 10675551, 11485571, 11707336]; AK5 [PMID 9434148, 15292367]; AK7 [PMID 15292367]; ALAS1 [PMID 2095458, 2263504, 9784915, 10479480, 10675551, 11707336]; ALAS2 [PMID 2095458, 2263504, 9784915, 10479480, 10675551, 11707336]; ALDH1A3 [PMID 1531127, 6884990, 11579996, 11946484, 12810727, 15292367]; ALDH1B1 [PMID 9784915, 9799565, 9862787, 11368003].
ACSL3 catalyses a step that follows the step catalysed by ALDH2 [PMID 9784915, 9799565, 9862787, 11368003]; ALDH3A1 [PMID 1531127, 6884990, 9784915, 9799565, 9862787, 11368003 and 4 more]; ALDH3A2 [PMID 8528251, 9133646, 9784915, 9799565, 9829906, 9862787 and 9 more]; ALDH3B1 [PMID 1531127, 6884990, 10548543, 11579996, 11946484, 12810727 and 7 more]; ALDH3B2 [PMID 1531127, 6884990, 11579996, 11946484, 12810727, 15292367]; ALDH7A1 [PMID 9784915, 9799565, 9862787, 11368003]; ALDOB [PMID 1735445, 1988962, 2355017, 6361812, 7892212, 9784915 and 5 more]; ALDOC [PMID 1735445, 1988962, 2355017, 6361812, 7892212, 9784915 and 5 more]; ALPG [PMID 1531127, 3741411, 6884990, 10884298, 12239217, 12543708 and 2 more]; ALPI [PMID 1531127, 3741411, 6884990, 10884298, 12239217, 12543708 and 2 more]; ALPL [PMID 1531127, 3741411, 6884990, 10884298, 12239217, 12543708 and 2 more]; ALPP [PMID 1531127, 3741411, 6884990, 10884298, 12239217, 12543708 and 2 more]; AMACR [PMID 11060344, 11060359, 11356164]; AOX1 [PMID 131802, 1810251, 7061426, 7150652, 8717435, 16906315]; APRT [PMID 14674717, 15196008, 15292367]; ASNS [PMID 2564390, 2886907, 15292367]; BAAT [PMID 1531127, 2037576, 8034703, 9153233, 9784915, 10092594 and 25 more]; BCKDHB [PMID 2699399, 9665099, 9784915, 10479480, 10675551, 11707336]; BPNT1 [PMID 10224133, 15292367]; CFAP410 [PMID 1735445, 1988962, 2355017, 6361812, 7892212, 9784915 and 1 more]; CHAT [PMID 1339386, 1531127, 10548543, 10861222, 11889465, 12525535 and 5 more]; COASY [PMID 1531127, 10548543, 11889465, 11923312, 11994049, 12525535 and 6 more]; CPT1A [PMID 44, 1531127, 1988962, 3955080, 7551818, 7977144 and 47 more]; CPT1B [PMID 44, 1531127, 1988962, 3955080, 7551818, 7977144 and 46 more]; CPT1C [PMID 44, 1531127, 1988962, 3955080, 7551818, 7977144 and 32 more].
ACSL3 catalyses a step that follows the step catalysed by CPT2 [PMID 44, 1528846, 1531127, 1988962, 3955080, 7551818 and 37 more]; CRAT [PMID 3759988, 7654220, 7829107, 9784915, 10479480, 10675551 and 6 more]; CROT [PMID 2005, 7829107, 9784915, 10479480, 10486279, 10675551 and 6 more]; CS [PMID 9784915, 9933076, 10479480, 10675551, 11707336, 16006620]; CYP1A2 [PMID 9694844, 9784915]; CYP1B1 [PMID 9694844, 9784915]; CYP2A13 [PMID 9694844, 9784915]; CYP2A6 [PMID 9694844, 9784915]; CYP2B6 [PMID 9694844, 9784915]; CYP2C18 [PMID 9694844, 9784915]; CYP2C9 [PMID 9694844, 9784915]; CYP2D6 [PMID 9694844, 9784915]; CYP2E1 [PMID 9694844, 9784915]; CYP2F1 [PMID 9694844, 9784915]; CYP2J2 [PMID 9694844, 9784915]; CYP2S1 [PMID 9694844, 9784915]; CYP3A4 [PMID 9694844, 9784915]; CYP3A43 [PMID 9694844, 9784915]; CYP3A7 [PMID 9694844, 9784915]; CYP4B1 [PMID 9694844, 9784915]; CYP4F11 [PMID 9694844, 9784915]; CYP4F12 [PMID 9694844, 9784915]; CYP4F8 [PMID 9694844, 9784915]; CYP4X1 [PMID 9694844, 9784915]; CYP4Z1 [PMID 9694844, 9784915].
ACSL3 catalyses a step that follows the step catalysed by DGAT1 [PMID 1531127, 9756920, 10548543, 11481335, 11672446, 11889465 and 8 more]; DGAT2 [PMID 1531127, 9756920, 10548543, 11481335, 11672446, 11889465 and 8 more]; DHRS4 [PMID 8244977, 8847485, 9784915, 9862787]; ECHS1 [PMID 8188708, 9784915, 10479480, 10675551, 11580916, 11707336]; ELOVL1 [PMID 9784915, 10479480, 10548543, 10970790, 11889465, 12371743 and 9 more]; ELOVL4 [PMID 1531127, 10548543, 11138005, 11889465, 12525535, 15189125 and 8 more]; ENPP1 [PMID 1121274, 1315502, 1531127, 1679347, 3194209, 3741411 and 12 more]; ENTPD1 [PMID 7592562, 9784915, 10479480, 10675551, 11707336, 11923312 and 3 more]; ENTPD3 [PMID 7592562, 9784915, 10479480, 10675551, 11707336, 11923312 and 3 more]; ENTPD8 [PMID 7592562, 9784915, 10479480, 10675551, 11707336, 11923312 and 3 more]; FADS1 [PMID 15292367]; FAM227B [PMID 448355, 487087, 15292367]; FASN [PMID 1531127, 2669958, 7567999, 9759482, 9784915, 10479480 and 17 more]; GALK1 [PMID 448355, 487087, 15292367]; GANC [PMID 7018580, 7061426, 7150652, 8717435, 12370436, 16906315]; GBA1 [PMID 7061426, 7150652, 8717435, 15982918, 16906315]; GCAT [PMID 2263504, 9784915, 10479480, 10675551, 10712613, 11707336]; GLYAT [PMID 657530, 3707752, 9784915, 10079066, 10479480, 10675551 and 3 more]; GMPS [PMID 4073493, 9784915, 10479480, 10675551, 11707336, 15292367]; GNPAT [PMID 1531127, 8186247, 9459311, 9536089, 9784915, 10479480 and 13 more]; GNPNAT1 [PMID 1531127, 10548543, 11889465, 12525535, 15292367, 17379924 and 4 more]; GPAT4 [PMID 1531127, 9212163, 9461603, 10548543, 11889465, 12525535 and 16 more]; GPD2 [PMID 1531127, 1924964, 2009071, 2884217, 7341659, 10843999 and 1 more]; HADHB [PMID 7649996, 7775433, 7923814, 8584017, 9469587, 9568246 and 11 more]; HIBCH [PMID 1531127, 8824301, 13457352, 15292367].
ACSL3 catalyses a step that follows the step catalysed by HLCS [PMID 9784915, 10479480, 10675551, 11707336, 15292367]; HMGCR [PMID 1531127, 1967820, 2991281, 6833883, 9784915, 10479480 and 11 more]; HMGCS1 [PMID 1358203, 1531127, 7913309, 10548543, 11889465, 12525535 and 5 more]; HMGCS2 [PMID 1358203, 1531127, 7893153, 9784915, 10479480, 10675551 and 2 more]; IDH1 [PMID 1531127, 1735445, 1988962, 2355017, 6361812, 7892212 and 7 more]; IDH2 [PMID 1531127, 1735445, 1988962, 2355017, 6361812, 7892212 and 7 more]; ITPA [PMID 1735445, 1988962, 2355017, 6361812, 7892212, 9784915 and 5 more]; LEFTY1 [PMID 438652, 1531127, 6173037, 10749848, 10884298, 15026425 and 1 more]; MARK1 [PMID 1735445, 1988962, 2355017, 6361812, 7892212, 9784915 and 1 more]; MCAT [PMID 9784915, 10479480, 10675551, 11707336, 12882974]; MCCC1 [PMID 7059658, 9784915, 10479480, 10675551, 11707336]; MCCC2 [PMID 7059658, 9784915, 10479480, 10675551, 11707336]; MOGAT1 [PMID 1531127, 10548543, 11889465, 12525535, 12618427, 12824082 and 7 more]; MOGAT2 [PMID 1531127, 10548543, 11889465, 12525535, 12618427, 12824082 and 7 more]; MYO5B [PMID 8584017, 9784915, 10479480]; NADSYN1 [PMID 15292367]; NAGS [PMID 7126172, 8898873, 9784915, 10479480, 10675551, 11707336 and 2 more]; NME1 [PMID 1735445, 1988962, 2355017, 6361812, 7061426, 7150652 and 5 more]; NME1-NME2 [PMID 1735445, 1988962, 2355017, 6361812, 7892212, 9784915 and 1 more]; NME2 [PMID 1735445, 1988962, 2355017, 6361812, 7061426, 7150652 and 5 more]; NME3 [PMID 1735445, 1988962, 2355017, 6361812, 7061426, 7150652 and 5 more]; NME4 [PMID 1735445, 1988962, 2355017, 6361812, 7892212, 9784915 and 1 more]; NME5 [PMID 1735445, 1988962, 2355017, 6361812, 7892212, 9784915 and 1 more]; NME6 [PMID 1735445, 1988962, 2355017, 6361812, 7061426, 7150652 and 5 more]; NME7 [PMID 1735445, 1988962, 2355017, 6361812, 7892212, 9784915 and 1 more].
ACSL3 catalyses a step that follows the step catalysed by NUDT12 [PMID 1531127, 3741411, 6884990, 10884298, 12239217, 12543708 and 2 more]; NUDT2 [PMID 7767787, 9479504, 15292367]; NUDT5 [PMID 10567213, 10722730, 12717453, 15292367]; OLAH [PMID 1531127, 9159116]; OXSM [PMID 9759482, 9784915, 10479480, 10675551, 11060359, 11356164 and 4 more]; PANK1 [PMID 1121274, 1679347, 3194209, 6378901, 8241273, 9784915 and 3 more]; PANK2 [PMID 1121274, 1679347, 3194209, 6378901, 8241273, 9784915 and 3 more]; PANK3 [PMID 1121274, 1679347, 3194209, 6378901, 8241273, 9784915 and 3 more]; PANK4 [PMID 1121274, 1679347, 3194209, 6378901, 8241273, 9784915 and 3 more]; PDE10A [PMID 8884271, 9210593, 9419816, 10725373, 10872825, 10906126 and 14 more]; PDE11A [PMID 8884271, 9210593, 9419816, 10725373, 10872825, 10906126 and 14 more]; PDE1B [PMID 8884271, 9210593, 9419816, 10725373, 10872825, 10906126 and 14 more]; PDE1C [PMID 8884271, 9210593, 9419816, 10725373, 10872825, 10906126 and 14 more]; PDE3A [PMID 8884271, 9210593, 9419816, 10725373, 10872825, 10906126 and 14 more]; PDE4A [PMID 8884271, 9210593, 9419816, 10725373, 10872825, 10906126 and 14 more]; PDE4B [PMID 8884271, 9210593, 9419816, 10725373, 10872825, 10906126 and 14 more]; PDE4D [PMID 8884271, 9210593, 9419816, 10725373, 10872825, 10906126 and 14 more]; PDE7B [PMID 8884271, 9210593, 9419816, 10725373, 10872825, 10906126 and 14 more]; PDE8B [PMID 8884271, 9210593, 9419816, 10725373, 10872825, 10906126 and 14 more]; PFKL [PMID 1735445, 1988962, 2355017, 6361812, 7892212, 9784915 and 1 more]; PFKM [PMID 1735445, 1988962, 2355017, 6361812, 7892212, 9784915 and 1 more]; PFKP [PMID 1735445, 1988962, 2355017, 6361812, 7892212, 9784915 and 1 more]; PGGHG [PMID 7061426, 7150652, 8717435, 16906315]; PIGW [PMID 1531127, 10548543, 11889465, 12525535, 14517336, 15292367 and 4 more]; PKLR [PMID 1735445, 1988962, 2355017, 6361812, 7892212, 9784915 and 1 more].
ACSL3 catalyses a step that follows the step catalysed by PKM [PMID 1735445, 1988962, 2355017, 6361812, 7892212, 9784915 and 1 more]; PPCDC [PMID 438652, 6173037, 9784915, 10479480, 10749848, 10884298 and 1 more]; PPCS [PMID 15292367]; PRPS1 [PMID 15292367]; PRPS2 [PMID 15292367]; PYCR1 [PMID 438652, 1531127, 6173037, 10749848, 10884298, 15026425 and 1 more]; PYCR2 [PMID 438652, 1531127, 6173037, 10749848, 10884298, 15026425 and 1 more]; PYCR3 [PMID 438652, 1531127, 6173037, 10749848, 10884298, 15026425 and 1 more]; PYGB [PMID 3346228, 7061426, 7150652, 8717435, 16906315]; PYGL [PMID 3346228, 7061426, 7150652, 8717435, 16906315]; PYGM [PMID 3346228, 7061426, 7150652, 8717435, 16906315]; SAT1 [PMID 1531127, 1985966, 7873553, 8360194, 10548543, 11889465 and 8 more]; SAT2 [PMID 1531127, 12803540, 15292367]; SCD [PMID 8076640, 9620315, 9784915, 10479480, 10675551, 11707336]; SCD5 [PMID 8076640, 9620315, 9784915, 10479480, 10675551, 11707336]; SCP2 [PMID 9784915, 10479480, 10675551, 10706581, 11060359, 11356164 and 1 more]; SDS [PMID 34392, 6151837, 7696329, 9784915, 10479480, 10675551 and 4 more]; SEPHS1 [PMID 6461656, 8811175, 15292367]; SLC25A16 [PMID 1531127, 9784915, 10479480, 10675551, 11707336, 14598172 and 1 more]; SLC27A2 [PMID 1531127, 9784915, 10198260, 10479480, 10675551, 11060359 and 8 more]; SLC27A3 [PMID 1531127, 9878842, 12856180, 15292367, 15522816, 16357361 and 3 more]; SLC27A4 [PMID 9, 2009, 1531127, 9878842, 10518211, 12856180 and 7 more]; SLC27A5 [PMID 6639941, 9784915, 10479480, 12856180, 15292367, 15522816 and 4 more]; SLC27A6 [PMID 15292367, 16357361, 16868315, 17495600, 17901542]; SLC2A1 [PMID 1701966, 2182619, 2656669, 3103217, 3170580, 3399500 and 28 more].
ACSL3 catalyses a step that follows the step catalysed by SLC2A10 [PMID 1701966, 2182619, 2656669, 3103217, 3170580, 3399500 and 27 more]; SLC2A11 [PMID 1701966, 2182619, 2656669, 3103217, 3170580, 3399500 and 27 more]; SLC2A12 [PMID 1701966, 2182619, 2656669, 3103217, 3170580, 3399500 and 27 more]; SLC2A14 [PMID 1701966, 2182619, 2656669, 3103217, 3170580, 3399500 and 27 more]; SLC2A2 [PMID 1701966, 2182619, 2656669, 3103217, 3170580, 3399500 and 27 more]; SLC2A3 [PMID 1701966, 2182619, 2656669, 3103217, 3170580, 3399500 and 27 more]; SLC2A4 [PMID 1701966, 2182619, 2656669, 3103217, 3170580, 3399500 and 27 more]; SLC2A6 [PMID 1701966, 2182619, 2656669, 3103217, 3170580, 3399500 and 27 more]; SLC2A7 [PMID 1701966, 2182619, 2656669, 3103217, 3170580, 3399500 and 27 more]; SLC2A8 [PMID 1701966, 2182619, 2656669, 3103217, 3170580, 3399500 and 27 more]; SLC2A9 [PMID 1701966, 2182619, 2656669, 3103217, 3170580, 3399500 and 27 more]; SLC33A1 [PMID 1531127, 15292367]; SLC5A1 [PMID 2490366, 7061426, 7150652, 8063771, 8717435, 11024018 and 5 more]; SLC5A10 [PMID 1372904, 1415574, 7061426, 7150652, 7537337, 7789985 and 7 more]; SLC5A12 [PMID 1372904, 1415574, 7061426, 7150652, 7537337, 7789985 and 7 more]; SLC5A2 [PMID 1372904, 1415574, 7061426, 7150652, 7537337, 7789985 and 7 more]; SLC5A3 [PMID 1372904, 1415574, 7061426, 7150652, 7537337, 7789985 and 7 more]; SLC5A9 [PMID 1372904, 1415574, 7061426, 7150652, 7537337, 7789985 and 7 more]; SOAT1 [PMID 1531127, 8049197, 8407899, 9020103, 9756920, 9784915 and 15 more]; SOAT2 [PMID 1531127, 8049197, 8407899, 9756920, 10438503, 10548543 and 10 more]; SPR [PMID 1735445, 1988962, 2355017, 6361812, 7892212, 9784915 and 3 more]; SPTLC1 [PMID 1531127, 9363775, 10548543, 10722674, 11889465, 12525535 and 16 more]; SPTLC2 [PMID 1531127, 9363775, 10548543, 10722674, 11889465, 12525535 and 16 more]; SUCLA2 [PMID 9765291, 9784915, 10479480, 10675551, 11707336, 13783048]; SUCLG1 [PMID 9765291, 9784915, 10479480, 10675551, 11707336, 13783048].
ACSL3 catalyses a step that follows the step catalysed by SUCLG2 [PMID 9765291, 9784915, 10479480, 10675551, 11707336, 13783048]; TUBA8 [PMID 8188708, 9784915, 10479480, 10675551, 11580916, 11707336].
ACSL3 catalyses a step that precedes the step catalysed by AACS [PMID 1531127, 10843999, 12623130, 15292367]; ABCD1 [PMID 1531127, 17039367, 18854420]; ACAA1 [PMID 1679347, 3821403, 7487879, 7649996, 7775433, 7876265 and 31 more]; ACAA2 [PMID 7649996, 7775433, 7923814, 8584017, 9469587, 9568246 and 13 more]; ACADL [PMID 1047780, 8973539, 9784915, 10407780, 10479480, 10675551 and 3 more]; ACADM [PMID 1047780, 2565344, 3035565, 8973539, 9784915, 9819701 and 6 more]; ACADS [PMID 2565344, 3035565, 9784915, 10479480, 10675551, 11707336 and 2 more]; ACADSB [PMID 1047780, 8973539, 9784915, 10479480, 11135616]; ACADVL [PMID 9510849, 9784915, 10479480, 10675551, 11707336, 20195903 and 1 more]; ACAT1 [PMID 676035, 8584017, 9784915, 10479480, 10675551, 11707336]; ACAT2 [PMID 8584017, 9784915, 10479480, 15292367]; ACLY [PMID 2295639, 15292367]; ACOT12 [PMID 238571, 2901103, 10843999, 14086739, 15292367]; ACOT2 [PMID 9153233, 9784915, 10092594, 10479480, 10578051, 10675551 and 8 more]; ACOT4 [PMID 9153233, 9784915, 10092594, 10479480, 10578051, 10675551 and 10 more]; ACOT6 [PMID 9153233, 10092594, 10578051, 10817395, 10944470, 11013297 and 5 more]; ACOT7 [PMID 9153233, 9784915, 10092594, 10479480, 10578051, 10675551 and 8 more]; ACOT8 [PMID 1121274, 3746130, 6378901, 9153233, 9784915, 10092594 and 14 more]; ACOX1 [PMID 1047780, 3821403, 7649996, 7876265, 8973539, 9271077 and 23 more]; ACOX2 [PMID 7649996, 9271077, 9784915, 9862787, 11060359, 11356164 and 2 more]; ACOX3 [PMID 1047780, 1679347, 7487879, 7649996, 8188243, 8973539 and 16 more]; ACP2 [PMID 3741411, 6884990, 10884298, 12239217, 12543708, 15026425 and 1 more]; ACP3 [PMID 3741411, 6884990, 10884298, 12239217, 12543708, 15026425 and 1 more]; ACP5 [PMID 3741411, 6884990, 10884298, 12239217, 12543708, 15026425 and 1 more]; ACP6 [PMID 3741411, 6884990, 10884298, 12239217, 12543708, 15026425 and 1 more].
ACSL3 catalyses a step that precedes the step catalysed by ACSBG2 [PMID 15292367, 16868315, 17762044]; ACSL1 [PMID 1531127, 9784915, 10479480, 10675551, 11060359, 11356164 and 2 more]; ACSL4 [PMID 1531127, 9784915, 10479480, 10675551, 11060359, 11356164 and 2 more]; ACSL5 [PMID 1531127, 9784915, 10479480, 10675551, 11060359, 11356164 and 3 more]; ACSM1 [PMID 3297476, 9784915, 10479480, 10675551, 11470804, 11707336]; ACSS1 [PMID 4326157, 9784915, 10479480, 10675551, 11150295, 11707336]; ACSS2 [PMID 10843999, 12623130, 15292367]; ADH1A [PMID 9784915, 10479480, 10675551, 11707336]; ADH1B [PMID 9784915, 10479480, 10675551, 11707336]; ADH1C [PMID 9784915, 10479480, 10675551, 11707336]; ADH4 [PMID 9784915, 10479480, 10675551, 11707336]; ADH5 [PMID 9784915, 10479480, 10675551, 11707336]; ADH6 [PMID 9784915, 10479480, 10675551, 11707336]; ADH7 [PMID 9784915, 10479480, 10675551, 11707336]; AK1 [PMID 1531127, 15292367]; AK2 [PMID 195572, 5484814, 6182143, 8843353, 9434148, 9784915 and 11 more]; AK3 [PMID 9784915, 10479480, 10675551, 11485571, 11707336]; AK5 [PMID 1531127, 9434148, 10215863, 15292367]; AK7 [PMID 1531127, 15292367]; ALDH1A3 [PMID 1531127, 6884990, 11579996, 11946484, 12810727, 15292367]; ALDH1B1 [PMID 9784915, 9799565, 9862787, 11368003]; ALDH2 [PMID 9784915, 9799565, 9862787, 11368003]; ALDH3A1 [PMID 1531127, 6884990, 9784915, 9799565, 9862787, 11368003 and 4 more]; ALDH3A2 [PMID 9784915, 9799565, 9862787, 11368003]; ALDH3B1 [PMID 1531127, 6884990, 11579996, 11946484, 12810727, 15292367].
ACSL3 catalyses a step that precedes the step catalysed by ALDH3B2 [PMID 1531127, 6884990, 11579996, 11946484, 12810727, 15292367]; ALDH6A1 [PMID 1527093, 6418146, 9784915, 10479480, 10675551, 10947204 and 1 more]; ALDH7A1 [PMID 9784915, 9799565, 9862787, 11368003]; ALDOB [PMID 1735445, 1988962, 2355017, 6361812, 7892212, 9784915 and 5 more]; ALDOC [PMID 1735445, 1988962, 2355017, 6361812, 7892212, 9784915 and 5 more]; ALOX12 [PMID 2217179, 2377602, 15292367]; ALOX12B [PMID 9618483, 15292367]; ALOX15 [PMID 11839751, 15292367]; ALOX15B [PMID 11839751, 15292367]; ALOX5 [PMID 2829172, 15292367]; ALPG [PMID 3741411, 6884990, 10884298, 12239217, 12543708, 15026425 and 1 more]; ALPI [PMID 3741411, 6884990, 10884298, 12239217, 12543708, 15026425 and 1 more]; ALPL [PMID 3741411, 6884990, 10884298, 12239217, 12543708, 15026425 and 1 more]; ALPP [PMID 3741411, 6884990, 10884298, 12239217, 12543708, 15026425 and 1 more]; AMACR [PMID 11060344, 11060359, 11356164]; AMPD1 [PMID 1400401, 1429593, 1531127, 2345176, 9857047, 10548543 and 7 more]; AMPD2 [PMID 1400401, 1429593, 1531127, 2345176, 7646062, 9857047 and 9 more]; AMPD3 [PMID 1400401, 1429593, 1531127, 2345176, 9857047, 10548543 and 7 more]; AOX1 [PMID 131802, 1810251, 7061426, 7150652, 8717435, 16906315]; BAAT [PMID 1531127, 9153233, 9784915, 10092594, 10479480, 10578051 and 14 more]; BCKDHA [PMID 1429740, 2914958, 9784915, 10479480, 10675551, 11707336]; BCKDHB [PMID 1429740, 2699399, 2914958, 9665099, 9784915, 10479480 and 2 more]; CFAP410 [PMID 1735445, 1988962, 2355017, 6361812, 7892212, 9784915 and 1 more]; CHAT [PMID 10861222, 15292367]; CPS1 [PMID 1550832, 9784915, 10479480, 10675551, 11707336].
ACSL3 catalyses a step that precedes the step catalysed by CPT1A [PMID 44, 1531127, 1988962, 3955080, 7551818, 7977144 and 42 more]; CPT1B [PMID 44, 1531127, 1988962, 3955080, 7551818, 7977144 and 42 more]; CPT1C [PMID 44, 1531127, 1988962, 3955080, 7551818, 7977144 and 31 more]; CPT2 [PMID 44, 1528846, 1531127, 1988962, 3955080, 7551818 and 37 more]; CRAT [PMID 3759988, 7654220, 7829107, 9784915, 10479480, 10675551 and 5 more]; CROT [PMID 2005, 7829107, 9784915, 10479480, 10675551, 11060359 and 5 more]; CYP1A2 [PMID 9694844, 9784915]; CYP1B1 [PMID 9694844, 9784915]; CYP2A13 [PMID 9694844, 9784915]; CYP2A6 [PMID 9694844, 9784915]; CYP2B6 [PMID 9694844, 9784915]; CYP2C18 [PMID 9694844, 9784915]; CYP2C9 [PMID 9694844, 9784915]; CYP2D6 [PMID 9694844, 9784915]; CYP2E1 [PMID 9694844, 9784915]; CYP2F1 [PMID 9694844, 9784915]; CYP2J2 [PMID 9694844, 9784915]; CYP2S1 [PMID 9694844, 9784915]; CYP3A4 [PMID 9694844, 9784915]; CYP3A43 [PMID 9694844, 9784915]; CYP3A7 [PMID 9694844, 9784915]; CYP4B1 [PMID 9694844, 9784915]; CYP4F11 [PMID 9694844, 9784915]; CYP4F12 [PMID 9694844, 9784915]; CYP4F2 [PMID 8244977, 9784915, 9862787].
ACSL3 catalyses a step that precedes the step catalysed by CYP4F22 [PMID 8244977, 9784915, 9862787]; CYP4F3 [PMID 8244977, 9784915, 9862787]; CYP4F8 [PMID 9694844, 9784915]; CYP4X1 [PMID 9694844, 9784915]; CYP4Z1 [PMID 9694844, 9784915]; DBT [PMID 1429740, 2914958, 9784915, 10479480, 10675551, 11707336]; DHRS4 [PMID 8244977, 8847485, 9784915, 9862787]; DLD [PMID 1429740, 1542694, 2914958, 9784915, 10479480, 10675551 and 3 more]; DLST [PMID 1542694, 9784915, 10479480, 10675551, 11707336]; ECHS1 [PMID 9784915, 10479480, 10675551, 11707336, 20195903, 20490924]; EHHADH [PMID 1679347, 7487879, 8188243, 9784915, 10479480, 10675551 and 6 more]; ELOVL1 [PMID 9784915, 10479480, 10970790, 11889465, 12371743, 12525535 and 2 more]; ELOVL4 [PMID 11138005, 15189125, 15292367]; ENPP1 [PMID 1121274, 1679347, 3194209, 3741411, 6378901, 6884990 and 10 more]; ENTPD1 [PMID 7592562, 9784915, 10479480, 10675551, 11707336]; ENTPD3 [PMID 7592562, 9784915, 10479480, 10675551, 11707336]; ENTPD8 [PMID 7592562, 9784915, 10479480, 10675551, 11707336]; FADS2; FASN [PMID 1531127, 2669958, 9759482, 9784915, 10479480, 10675551 and 8 more]; G6PD [PMID 4382012, 7061426, 7150652, 8717435, 13575411, 16906315]; GCAT [PMID 9784915, 10479480, 10675551, 10712613, 11707336]; GLYAT [PMID 657530, 3707752, 9784915, 10079066, 10479480, 10675551 and 3 more]; GLYCTK [PMID 4561013, 12815048, 15292367]; GMPS [PMID 4073493, 9784915, 10479480, 10675551, 11707336]; GPD2 [PMID 1531127, 1924964, 2009071, 2884217, 7341659, 10843999 and 1 more].
ACSL3 catalyses a step that precedes the step catalysed by GPI [PMID 2241164, 7061426, 7150652, 8530082, 8717435, 16906315 and 1 more]; HADH [PMID 9784915, 10479480, 10675551, 11707336, 20195903, 20490924]; HADHB [PMID 7649996, 7775433, 7923814, 8584017, 9469587, 9568246 and 13 more]; HSD17B4 [PMID 1679347, 3821403, 7487879, 7876265, 8188243, 9784915 and 20 more]; IDH1 [PMID 1735445, 1988962, 2355017, 6361812, 7892212, 9784915 and 2 more]; IDH2 [PMID 1735445, 1988962, 2355017, 6361812, 7892212, 9784915 and 2 more]; ISYNA1 [PMID 7061426, 7150652, 8717435, 12941308, 16906315]; ITPA [PMID 1735445, 1988962, 2355017, 6361812, 7892212, 9784915 and 3 more]; LEFTY1 [PMID 438652, 1531127, 6173037, 10749848, 10884298, 15026425 and 1 more]; MARK1 [PMID 1735445, 1988962, 2355017, 6361812, 7892212, 9784915 and 1 more]; MCAT [PMID 9784915, 10479480, 10675551, 11707336, 12882974]; MCCC1 [PMID 7059658, 9784915, 10479480, 10675551, 11707336]; MCCC2 [PMID 7059658, 9784915, 10479480, 10675551, 11707336]; MYO5B [PMID 8584017, 9784915, 10479480]; NAGS [PMID 7126172, 8898873, 9784915, 10479480, 10675551, 11707336 and 2 more]; NME1 [PMID 1735445, 1988962, 2355017, 6361812, 7061426, 7150652 and 5 more]; NME1-NME2 [PMID 1735445, 1988962, 2355017, 6361812, 7892212, 9784915 and 1 more]; NME2 [PMID 1735445, 1988962, 2355017, 6361812, 7061426, 7150652 and 5 more]; NME3 [PMID 1735445, 1988962, 2355017, 6361812, 7061426, 7150652 and 5 more]; NME4 [PMID 1735445, 1988962, 2355017, 6361812, 7892212, 9784915 and 1 more]; NME5 [PMID 1735445, 1988962, 2355017, 6361812, 7892212, 9784915 and 1 more]; NME6 [PMID 1735445, 1988962, 2355017, 6361812, 7061426, 7150652 and 5 more]; NME7 [PMID 1735445, 1988962, 2355017, 6361812, 7892212, 9784915 and 1 more]; NT5C2 [PMID 1531127, 11133996, 15292367]; NUDT12 [PMID 3741411, 6884990, 10884298, 12239217, 12543708, 15026425 and 1 more].
ACSL3 catalyses a step that precedes the step catalysed by OGDH [PMID 1542694, 9784915, 10479480, 10675551, 11707336]; OXSM [PMID 1531127, 9759482, 9784915, 10479480, 10675551, 11060359 and 5 more]; PANK1 [PMID 1121274, 1679347, 3194209, 6378901, 8241273, 9784915 and 3 more]; PANK2 [PMID 1121274, 1679347, 3194209, 6378901, 8241273, 9784915 and 3 more]; PANK3 [PMID 1121274, 1679347, 3194209, 6378901, 8241273, 9784915 and 3 more]; PANK4 [PMID 1121274, 1679347, 3194209, 6378901, 8241273, 9784915 and 3 more]; PDHA1 [PMID 9784915, 10479480, 10675551, 11707336, 12372595, 16436377]; PDHA2 [PMID 9784915, 10479480, 10675551, 11707336, 12372595, 16436377]; PDHB [PMID 9784915, 10479480, 10675551, 11707336, 12372595, 16436377]; PDHX [PMID 1542694, 9784915, 10479480, 10675551, 11707336, 12372595 and 1 more]; PFKL [PMID 1735445, 1988962, 2355017, 6361812, 7892212, 9784915 and 1 more]; PFKM [PMID 1735445, 1988962, 2355017, 6361812, 7892212, 9784915 and 1 more]; PFKP [PMID 1735445, 1988962, 2355017, 6361812, 7892212, 9784915 and 1 more]; PGM1 [PMID 4829444, 7061426, 7150652, 8717435, 16906315]; PGM2 [PMID 4829444, 7061426, 7150652, 8717435, 16906315]; PIGW [PMID 1531127, 14517336]; PKLR [PMID 1735445, 1988962, 2355017, 6361812, 7892212, 9784915 and 1 more]; PKM [PMID 1735445, 1988962, 2355017, 6361812, 7892212, 9784915 and 1 more]; PPCDC [PMID 438652, 6173037, 9784915, 10479480, 10749848, 10884298 and 1 more]; PRPS1 [PMID 1531127, 15292367]; PRPS2 [PMID 1531127, 15292367]; PTGS1 [PMID 1907252, 9784915, 10479480, 11034610, 14511332, 15292367]; PTGS2 [PMID 1907252, 9784915, 10479480, 11034610, 14511332, 15292367]; PYCR1 [PMID 438652, 1531127, 6173037, 10749848, 10884298, 15026425 and 1 more]; PYCR2 [PMID 438652, 1531127, 6173037, 10749848, 10884298, 15026425 and 1 more].
ACSL3 catalyses a step that precedes the step catalysed by PYCR3 [PMID 438652, 1531127, 6173037, 10749848, 10884298, 15026425 and 1 more]; RRM1 [PMID 15907797, 17530838, 18286258]; RRM2 [PMID 15907797, 17530838, 18286258]; RRM2B [PMID 15907797, 17530838, 18286258]; SCD [PMID 1531127, 8076640, 9620315, 9784915, 10479480, 10675551 and 2 more]; SCD5 [PMID 8076640, 9620315, 9784915, 10479480, 10675551, 11707336]; SCP2 [PMID 1703300, 9784915, 10479480, 10675551, 10706581, 11060359 and 2 more]; SLC25A16 [PMID 9784915, 10479480, 10675551, 11707336, 14598172, 15292367]; SLC27A2 [PMID 1531127, 9784915, 10198260, 10479480, 10675551, 11060359 and 8 more]; SLC27A3 [PMID 15292367, 16357361, 16868315, 17495600, 17901542]; SLC27A4 [PMID 9, 2009, 10518211, 12856180, 15292367, 16357361 and 4 more]; SLC27A5 [PMID 6639941, 9784915, 10479480, 12856180, 15292367, 15522816 and 4 more]; SLC27A6 [PMID 15292367, 16357361, 16868315, 17495600, 17901542]; SPR [PMID 1735445, 1988962, 2355017, 6361812, 7892212, 9784915 and 3 more]; SPTLC1 [PMID 1531127]; SPTLC2 [PMID 1531127]; SUCLA2 [PMID 9765291, 9784915, 10479480, 10675551, 11707336, 13783048]; SUCLG1 [PMID 9765291, 9784915, 10479480, 10675551, 11707336, 13783048]; SUCLG2 [PMID 9765291, 9784915, 10479480, 10675551, 11707336, 13783048]; TUBA8 [PMID 3821403, 7876265, 9784915, 9827430, 10479480, 10675551 and 14 more].
ACSL3 controls consumption of 20-carboxyleukotriene E4 [PMID 9784915]; D-glucopyranose [PMID 7061426, 7150652, 8717435, 16906315]; ITP(3-) [PMID 7061426, 7150652, 8717435, 16906315]; adenosine 5'-monophosphate [PMID 9784915, 10479480, 10675551, 11060359, 11356164, 11707336 and 1 more]; alpha-linolenate [PMID 9784915, 10479480]; alpha-linolenoyl-CoA [PMID 9784915, 10479480]; arachidonate [PMID 11889465, 12525535, 15292367, 18003621]; arachidonoyl-CoA(4-) [PMID 15292367]; coenzyme A(4-) [PMID 1531127, 9784915, 10479480, 10548543, 10675551, 11060359 and 9 more]; hexadecanoic acid [PMID 1531127, 10548543, 17379924, 17681178, 28193492]; linoleate [PMID 9784915, 10479480, 10675551, 11707336]; margarate [PMID 15292367]; octadecanoate; octanoate; oleic acid; palmitoleate [PMID 9784915, 10479480]; palmitoleoyl-CoA(4-) [PMID 9784915, 10479480]; pentadecanoate [PMID 15292367]; tetradecanoate.
ACSL3 controls production of 20-carboxyleukotriene E4 [PMID 9784915]; D-glucopyranose 6-phosphate(2-) [PMID 7061426, 7150652, 8717435, 16906315]; IDP(3-) [PMID 7061426, 7150652, 8717435, 16906315]; adenosine 5'-monophosphate [PMID 1531127, 9784915, 10479480, 10675551, 11060359, 11356164 and 2 more]; alpha-linolenate [PMID 9784915, 10479480]; alpha-linolenoyl-CoA [PMID 9784915, 10479480]; arachidonate [PMID 15292367]; arachidonoyl-CoA(4-) [PMID 11889465, 12525535, 15292367, 18003621]; coenzyme A(4-) [PMID 9784915, 10479480, 10675551, 11060359, 11356164, 11707336 and 1 more]; linoleate [PMID 9784915, 10479480, 10675551, 11707336]; margarate [PMID 15292367]; myristoyl-CoA(4-); octanoyl-CoA(4-); palmitoleate [PMID 9784915, 10479480]; palmitoleoyl-CoA(4-) [PMID 9784915, 10479480]; palmitoyl-CoA(4-) [PMID 1531127, 10548543, 17379924, 17681178, 28193492]; pentadecanoate [PMID 15292367]; stearoyl-CoA(4-).